Curated chemical-gene interactions, Comparative Toxicogenomics Database
Organism: Homo sapiens

The compound results in decreased secretion of protein:
- IL13, LTC4S (PMID 16083514)

The compound results in decreased expression of mRNA:
- IL13 (PMID 16083514)

Compound: Etazolate (MeSH D004974)
